Relations of Homo sapiens TNNI3K in HumanCyc, through Pathway Commons
These relations were computed from reaction records, so a cited paper may support only one of the underlying steps.

TNNI3K catalyses a step that follows the step catalysed by OGA [PMID 11788610].